Candidate Homo sapiens genes, from OCR of the figure and alias matching: NAMPT, CD38, BMAL1
Candidate Mus musculus genes, from OCR of the figure and alias matching: Nampt, Cd38, Bmal1, Span

Caption: The salvage (rescue) pathway remains a predominant pathway to meet NAD+ cellular requirements. Several NAD+ dependent cellular signaling pathways exist and involve sirtuins, CD38/CD157, and PARPs/MARTs. They are essential for various cellular biological functions such as cellular division, proliferation, inflammation, maintaining genome integrity, DNA and protein synthesis, cellular anti-oxidative power, cellular metabolism, energy expenditure, mitochondrial health, and aging. FOXO: fork-head box class O; BMAL1: brain and muscle aryl hydrocarbon receptor nuclear translocator-like.
Paper: Visfatin: A Possible Role in Cardiovasculo-Metabolic Disorders. Ali Dakroub, et al. Cells. 2020 Nov;9(11):2444. PMC7696687, F2
Pathway figure: Salvage (rescue) pathway remains a predominant pathway to meet NAD+ cellular requirements
